Regulon: FhlA regulon
Species: Escherichia coli K-12 MG1655
Database: RegulonDB 14.5
Description: The transcription factor FhlA, for "Formate hydrogen lyase Activator," is positively autoregulated and controls the transcription of the operons involved in formate metabolism to produce dihydrogen and carbon dioxide nd genes involved in the proton motive force generation during fermentation . Transcription of the FhlA regulon is induced when E. coli is grown under anaerobic growth conditions and when the physiological inducer, formate, binds to the FhlA protein. When formate binds to FhlA, the protein becomes active as the binding affinity of FhlA increases, and it activates the transcription of σ54-dependent promoters. HycA may inactivate the function of the FhlA protein and prevent the binding of FhlA to target sequences, but the mechanism of the negative regulation by HycA is unknown FhlA is subject to posttranscriptional regulation by the sRNA OxyS. This sRNA binds to FhlA mRNA and inhibits translation by interfering with the binding of the mRNA and the ribosome. As a member of the group of σ54-dependent transcriptional regulators, FhlA contains three domains: a possible sensory domain located in the N terminus that probably modulates the activity of the C-terminal domain the central domain, which is probably involved in open complex formation, ATP hydrolysis, and interaction with σ54 and formate and the C-terminal domain, which contains a helix-turn-helix motif for DNA binding FhlA shows 46% identity to the HyfR protein, a member of the same group.
Encoded by: fhlA
Also called: Fhl; FhlA; formate hydrogen-lyase transcriptional activator for fdhF, hyc and hyp operons
Active forms: FhlA-formate DNA-binding transcriptional activator
Effectors that activate it: formate
Regulator type: transcription factor
Targets: 30 genes (30 activated, 0 repressed, 0 both)
Site symmetry: inverted-repeat
Sequences: binding site in capitals, flanks in lower case

Regulated transcription units and genes:
- hycABCDEFGHI (promoter hycAp, sigma54): hycA, regulator of the transcriptional regulator FhlA; hycB, hydrogenase 3 [Fe-S] protein HycB; hycC, hydrogenase 3 membrane subunit HycC; hycD, hydrogenase 3 membrane subunit HycD; hycE, hydrogenase 3 large subunit; hycF, hydrogenase 3 [Fe-S] protein HycF; hycG, hydrogenase 3 [Fe-S] protein HycG; hycH, formate hydrogenlyase assembly protein; hycI, hydrogenase 3 maturation protease
    activator when bound to formate, site cgaaatgacaCGTCGACACGGCGAcgaaattcat at -84.5 from the transcription start; strong evidence (a person inferred or reviewed a computer inference of sequence function based on similarity to a consensus sequence.; binding of purified proteins; gene expression analysis; high-throughput dna affinity purification (dap) sequencing). PMID 10848985, 8034727, 8034728, 34824476
    activator when bound to formate, site atgtcgatgaTGTCGAAATGACAcgtcgacacg at -98.0 from the transcription start; strong evidence (a person inferred or reviewed a computer inference of sequence function based on similarity to a consensus sequence.; binding of purified proteins; gene expression analysis; high-throughput dna affinity purification (dap) sequencing). PMID 10689164, 10848985, 8034727, 8034728, 34824476
- hypABCDE-fhlA (promoter hypAp, sigma54): hypA, hydrogenase 3 Ni(2+) incorporation protein HypA; hypB, hydrogenase isoenzymes Ni(2+) incorporation protein HypB; hypC, hydrogenase maturation factor HypC; hypD, Fe-(CN)2CO cofactor assembly scaffold protein HypD; hypE, carbamoyl dehydratase HypE; fhlA, DNA-binding transcriptional activator FhlA
    activator when bound to formate, site gccgatgaaaTGTCATTTTCGACActcatcgaca at -720.5 from the transcription start; strong evidence (a person inferred or reviewed a computer inference of sequence function based on similarity to a consensus sequence.; binding of purified proteins; gene expression analysis; high-throughput dna affinity purification (dap) sequencing). PMID 10848985, 8034727, 8034728, 34824476
    activator when bound to formate, site ctcaggtgatTGTCATTTTTGACGaaaacatgcc at -751.5 from the transcription start; strong evidence (a person inferred or reviewed a computer inference of sequence function based on similarity to a consensus sequence.; binding of purified proteins; gene expression analysis; high-throughput dna affinity purification (dap) sequencing). PMID 10848985, 8034727, 8034728, 34824476
- fdhF (promoter fdhFp, sigma54): fdhF, formate dehydrogenase H
    activator when bound to formate, site cgtttcgtcaCGTCAAAACTGACGacagcctgtt at -104.5 from the transcription start; strong evidence (a person inferred or reviewed a computer inference of sequence function based on similarity to a consensus sequence.; binding of purified proteins; gene expression analysis; high-throughput dna affinity purification (dap) sequencing). PMID 8034727, 34824476
    activator when bound to formate, site gcgtgatggcTGTCACGCGGTATTtcgtttcgtc at -129.5 from the transcription start; strong evidence (a person inferred or reviewed a computer inference of sequence function based on similarity to a consensus sequence.; binding of purified proteins; gene expression analysis; high-throughput dna affinity purification (dap) sequencing). PMID 8034727, 34824476, 2280686, 2443100, 2668685
- hyfABCDEFGHIJR-focB (promoter hyfAp, sigma54): hyfA, hydrogenase 4 component A; hyfB, hydrogenase 4 component B; hyfC, hydrogenase 4 component C; hyfD, hydrogenase 4 component D; hyfE, hydrogenase 4 component E; hyfF, hydrogenase 4 component F; hyfG, hydrogenase 4 catalytic subunit HyfG; hyfH, hydrogenase 4 component H; hyfI, hydrogenase 4 catalytic subunit HyfI; hyfJ, putative hydrogenase 4 assembly protein; hyfR, DNA-binding transcriptional activator HyfR; focB, formate channel FocB
    activator when bound to formate, site gctttcccctGCGACACGGGTGTCgaatccattt at -130.0 from the transcription start; weak evidence (gene expression analysis). PMID 12426353, 14702328
- hydN-hypF (promoter hydNp, sigma54): hydN, putative electron transport protein HydN; hypF, carbamoyl--[HypE] ligase
    activator when bound to formate; strong evidence (binding of purified proteins; gene expression analysis). PMID 8661925
